MNXR114324: S-adenosyl-L-methionine:dTDP-4-oxo-6-deoxy-D-allose 5-C-methyltransferase

Reaction: S-adenosyl-L-homocysteine (MNXM1102167) + dTDP-4-oxo-5-C-methyl-L-rhamnose (MNXM51649) = S-adenosyl-L-methionine (MNXM1363767) + H(+) (MNXM1) + dTDP-4-dehydro-6-deoxy-alpha-D-allose (MNXM7334)
Mass and charge balanced.
EC numbers: 2.1.1.-

The same reaction in each source database:
- KEGG R11020 (S-adenosyl-L-methionine:dTDP-4-oxo-6-deoxy-D-allose 5-C-methyltransferase): S-Adenosyl-L-methionine + dTDP-4-oxo-6-deoxy-D-allose <=> S-Adenosyl-L-homocysteine + dTDP-4-oxo-5-C-methyl-L-rhamnose
